# hsa-miR-518f-5p

Organism: Homo sapiens
Source: DIANA-TarBase

Experimentally supported targets (55):
- CCT2 (chaperonin containing TCP1 subunit 2)
- CD44 (CD44 molecule (IN blood group))
- CERS2 (ceramide synthase 2)
- CGGBP1 (CGG triplet repeat binding protein 1)
- CKAP4 (cytoskeleton associated protein 4)
- COMMD10 (COMM domain containing 10)
- CREBRF (CREB3 regulatory factor)
- CYB5R3 (cytochrome b5 reductase 3)
- DNAH14 (dynein axonemal heavy chain 14)
- DSEL (dermatan sulfate epimerase like)
- ERBIN (erbb2 interacting protein)
- ERCC4 (ERCC excision repair 4, endonuclease catalytic subunit)
- F11R (F11 receptor)
- FAM124A (family with sequence similarity 124 member A)
- FEM1C (fem-1 homolog C)
- FOXK1 (forkhead box K1)
- FRMPD4 (FERM and PDZ domain containing 4)
- GGA3 (golgi associated, gamma adaptin ear containing, ARF binding protein 3)
- GLIS3 (GLIS family zinc finger 3)
- HADHA (hydroxyacyl-CoA dehydrogenase trifunctional multienzyme complex subunit alpha)
- HIPK2 (homeodomain interacting protein kinase 2)
- HOXA10 (homeobox A10)
- KIAA0040 (KIAA0040)
- LPAR1 (lysophosphatidic acid receptor 1)
- MME (membrane metalloendopeptidase)
- MRPL16 (mitochondrial ribosomal protein L16)
- NARS2 (asparaginyl-tRNA synthetase 2, mitochondrial)
- NBAS (NBAS subunit of NRZ tethering complex)
- PLAGL2 (PLAG1 like zinc finger 2)
- PLEKHB2 (pleckstrin homology domain containing B2)
- PTPRD (protein tyrosine phosphatase receptor type D)
- RAD17 (RAD17 checkpoint clamp loader component)
- RBPJ (recombination signal binding protein for immunoglobulin kappa J region)
- RGS4 (regulator of G protein signaling 4)
- RIF1 (replication timing regulatory factor 1)
- SIK2 (salt inducible kinase 2)
- SLC20A1 (solute carrier family 20 member 1)
- SLC39A6 (solute carrier family 39 member 6)
- SMARCD1 (SWI/SNF related BAF chromatin remodeling complex subunit D1)
- SNRPD1 (small nuclear ribonucleoprotein D1 polypeptide)
- SPART (spartin)
- SPPL2B (signal peptide peptidase like 2B)
- SRRM2 (serine/arginine repetitive matrix 2)
- SUGP2 (SURP and G-patch domain containing 2)
- TAOK1 (TAO kinase 1)
- TDG (thymine DNA glycosylase)
- TGFBR2 (transforming growth factor beta receptor 2)
- TIMP2 (TIMP metallopeptidase inhibitor 2)
- TMEM200A (transmembrane protein 200A)
- TNFRSF10B (TNF receptor superfamily member 10b)
- TRIM4 (tripartite motif containing 4)
- TXLNA (taxilin alpha)
- UPRT (uracil phosphoribosyltransferase homolog)
- YPEL5 (yippee like 5)
- YWHAZ (tyrosine 3-monooxygenase/tryptophan 5-monooxygenase activation protein zeta)
